RHEA:51348: 7 malonyl-CoA + acetyl-CoA + 10 AH2 + 5 S-adenosyl-L-methionine + 2 H(+) = dehydroprobetaenone I + 10 A + 5 S-adenosyl-L-homocysteine + 7 CO2 + 8 CoA + 6 H2O

Left side:
- 7 x malonyl-CoA [malonyl-CoA(5−)]: CHEBI:57384; formula C24H33N7O19P3S, charge -5; SMILES CC(C)(COP(=O)([O-])OP(=O)([O-])OC[C@H]1O[C@@H](n2cnc3c(N)ncnc32)[C@H](O)[C@@H]1OP(=O)([O-])[O-])[C@@H](O)C(=O)NCCC(=O)NCCSC(=O)CC(=O)[O-]
- acetyl-CoA [acetyl-CoA(4−)]: CHEBI:57288; formula C23H34N7O17P3S, charge -4; SMILES CC(=O)SCCNC(=O)CCNC(=O)[C@H](O)C(C)(C)COP(=O)([O-])OP(=O)([O-])OC[C@H]1O[C@@H](n2cnc3c(N)ncnc32)[C@H](O)[C@@H]1OP(=O)([O-])[O-]
- 10 x AH2 [hydrogen donor]: CHEBI:17499; formula H2R, charge 0; SMILES [H]*[H]
- 5 x S-adenosyl-L-methionine [S-adenosyl-L-methionine zwitterion]: CHEBI:59789; formula C15H23N6O5S, charge 1; SMILES C[S+](CC[C@H]([NH3+])C(=O)[O-])C[C@H]1O[C@@H](n2cnc3c(N)ncnc32)[C@H](O)[C@@H]1O
- 2 x H(+) [hydron]: CHEBI:15378; formula H, charge 1; SMILES [H+]
Right side:
- dehydroprobetaenone I: CHEBI:145061; formula C21H34O2, charge 0; SMILES CC[C@@H](C)[C@H]1C(C)=C[C@H]2C[C@@H](C)C[C@@H](C)[C@@H]2[C@@]1(C)C(=O)/C=C\O
- 10 x A [hydrogen acceptor]: CHEBI:13193; formula R, charge 0; SMILES *
- 5 x S-adenosyl-L-homocysteine [S-adenosyl-L-homocysteine zwitterion]: CHEBI:57856; formula C14H20N6O5S, charge 0; SMILES Nc1ncnc2c1ncn2[C@@H]1O[C@H](CSCC[C@H]([NH3+])C(=O)[O-])[C@@H](O)[C@H]1O
- 7 x CO2 [carbon dioxide]: CHEBI:16526; formula CO2, charge 0; SMILES O=C=O
- 8 x CoA [coenzyme A(4−)]: CHEBI:57287; formula C21H32N7O16P3S, charge -4; SMILES CC(C)(COP(=O)([O-])OP(=O)([O-])OC[C@H]1O[C@@H](n2cnc3c(N)ncnc32)[C@H](O)[C@@H]1OP(=O)([O-])[O-])[C@@H](O)C(=O)NCCC(=O)NCCS
- 6 x H2O [water]: CHEBI:15377; formula H2O, charge 0; SMILES O
Reaction SMILES (left to right): CC(C)(COP(=O)([O-])OP(=O)([O-])OC[C@H]1O[C@@H](N2C=NC3=C2N=CN=C3N)[C@H](O)[C@@H]1OP(=O)([O-])[O-])[C@@H](O)C(=O)NCCC(=O)NCCSC(=O)CC(=O)[O-].CC(C)(COP(=O)([O-])OP(=O)([O-])OC[C@H]1O[C@@H](N2C=NC3=C2N=CN=C3N)[C@H](O)[C@@H]1OP(=O)([O-])[O-])[C@@H](O)C(=O)NCCC(=O)NCCSC(=O)CC(=O)[O-].CC(C)(COP(=O)([O-])OP(=O)([O-])OC[C@H]1O[C@@H](N2C=NC3=C2N=CN=C3N)[C@H](O)[C@@H]1OP(=O)([O-])[O-])[C@@H](O)C(=O)NCCC(=O)NCCSC(=O)CC(=O)[O-].CC(C)(COP(=O)([O-])OP(=O)([O-])OC[C@H]1O[C@@H](N2C=NC3=C2N=CN=C3N)[C@H](O)[C@@H]1OP(=O)([O-])[O-])[C@@H](O)C(=O)NCCC(=O)NCCSC(=O)CC(=O)[O-].CC(C)(COP(=O)([O-])OP(=O)([O-])OC[C@H]1O[C@@H](N2C=NC3=C2N=CN=C3N)[C@H](O)[C@@H]1OP(=O)([O-])[O-])[C@@H](O)C(=O)NCCC(=O)NCCSC(=O)CC(=O)[O-].CC(C)(COP(=O)([O-])OP(=O)([O-])OC[C@H]1O[C@@H](N2C=NC3=C2N=CN=C3N)[C@H](O)[C@@H]1OP(=O)([O-])[O-])[C@@H](O)C(=O)NCCC(=O)NCCSC(=O)CC(=O)[O-].CC(C)(COP(=O)([O-])OP(=O)([O-])OC[C@H]1O[C@@H](N2C=NC3=C2N=CN=C3N)[C@H](O)[C@@H]1OP(=O)([O-])[O-])[C@@H](O)C(=O)NCCC(=O)NCCSC(=O)CC(=O)[O-].CC(=O)SCCNC(=O)CCNC(=O)[C@H](O)C(C)(C)COP(=O)([O-])OP(=O)([O-])OC[C@H]1O[C@@H](N2C=NC3=C2N=CN=C3N)[C@H](O)[C@@H]1OP(=O)([O-])[O-].[H]*[H].[H]*[H].[H]*[H].[H]*[H].[H]*[H].[H]*[H].[H]*[H].[H]*[H].[H]*[H].[H]*[H].C[S+](CC[C@H]([NH3+])C(=O)[O-])C[C@H]1O[C@@H](N2C=NC3=C2N=CN=C3N)[C@H](O)[C@@H]1O.C[S+](CC[C@H]([NH3+])C(=O)[O-])C[C@H]1O[C@@H](N2C=NC3=C2N=CN=C3N)[C@H](O)[C@@H]1O.C[S+](CC[C@H]([NH3+])C(=O)[O-])C[C@H]1O[C@@H](N2C=NC3=C2N=CN=C3N)[C@H](O)[C@@H]1O.C[S+](CC[C@H]([NH3+])C(=O)[O-])C[C@H]1O[C@@H](N2C=NC3=C2N=CN=C3N)[C@H](O)[C@@H]1O.C[S+](CC[C@H]([NH3+])C(=O)[O-])C[C@H]1O[C@@H](N2C=NC3=C2N=CN=C3N)[C@H](O)[C@@H]1O.[H+].[H+]>>[H][C@]12[C@H](C)C[C@H](C)C[C@]1([H])C=C(C)[C@H]([C@H](C)CC)[C@]2(C)C(=O)/C=C\O.*.*.*.*.*.*.*.*.*.*.NC1=NC=NC2=C1N=CN2[C@@H]1O[C@H](CSCC[C@H]([NH3+])C(=O)[O-])[C@@H](O)[C@H]1O.NC1=NC=NC2=C1N=CN2[C@@H]1O[C@H](CSCC[C@H]([NH3+])C(=O)[O-])[C@@H](O)[C@H]1O.NC1=NC=NC2=C1N=CN2[C@@H]1O[C@H](CSCC[C@H]([NH3+])C(=O)[O-])[C@@H](O)[C@H]1O.NC1=NC=NC2=C1N=CN2[C@@H]1O[C@H](CSCC[C@H]([NH3+])C(=O)[O-])[C@@H](O)[C@H]1O.NC1=NC=NC2=C1N=CN2[C@@H]1O[C@H](CSCC[C@H]([NH3+])C(=O)[O-])[C@@H](O)[C@H]1O.O=C=O.O=C=O.O=C=O.O=C=O.O=C=O.O=C=O.O=C=O.CC(C)(COP(=O)([O-])OP(=O)([O-])OC[C@H]1O[C@@H](N2C=NC3=C2N=CN=C3N)[C@H](O)[C@@H]1OP(=O)([O-])[O-])[C@@H](O)C(=O)NCCC(=O)NCCS.CC(C)(COP(=O)([O-])OP(=O)([O-])OC[C@H]1O[C@@H](N2C=NC3=C2N=CN=C3N)[C@H](O)[C@@H]1OP(=O)([O-])[O-])[C@@H](O)C(=O)NCCC(=O)NCCS.CC(C)(COP(=O)([O-])OP(=O)([O-])OC[C@H]1O[C@@H](N2C=NC3=C2N=CN=C3N)[C@H](O)[C@@H]1OP(=O)([O-])[O-])[C@@H](O)C(=O)NCCC(=O)NCCS.CC(C)(COP(=O)([O-])OP(=O)([O-])OC[C@H]1O[C@@H](N2C=NC3=C2N=CN=C3N)[C@H](O)[C@@H]1OP(=O)([O-])[O-])[C@@H](O)C(=O)NCCC(=O)NCCS.CC(C)(COP(=O)([O-])OP(=O)([O-])OC[C@H]1O[C@@H](N2C=NC3=C2N=CN=C3N)[C@H](O)[C@@H]1OP(=O)([O-])[O-])[C@@H](O)C(=O)NCCC(=O)NCCS.CC(C)(COP(=O)([O-])OP(=O)([O-])OC[C@H]1O[C@@H](N2C=NC3=C2N=CN=C3N)[C@H](O)[C@@H]1OP(=O)([O-])[O-])[C@@H](O)C(=O)NCCC(=O)NCCS.CC(C)(COP(=O)([O-])OP(=O)([O-])OC[C@H]1O[C@@H](N2C=NC3=C2N=CN=C3N)[C@H](O)[C@@H]1OP(=O)([O-])[O-])[C@@H](O)C(=O)NCCC(=O)NCCS.CC(C)(COP(=O)([O-])OP(=O)([O-])OC[C@H]1O[C@@H](N2C=NC3=C2N=CN=C3N)[C@H](O)[C@@H]1OP(=O)([O-])[O-])[C@@H](O)C(=O)NCCC(=O)NCCS.[H]O[H].[H]O[H].[H]O[H].[H]O[H].[H]O[H].[H]O[H]
Status: approved, chemically balanced.

Enzymes curated in Swiss-Prot (4 proteins, 2 organisms):
- Neocamarosporium betae (Beet black rot fungus) (Pleospora betae): bet3, Trans-enoyl reductase bet3 (A0A0C6DWS6; physiological direction left-to-right; experimental; PMID:25530455); bet1, Highly reducing polyketide synthase bet1 (A0A0C6E0I7; physiological direction left-to-right; experimental; PMID:25530455)
- Parastagonospora nodorum (strain SN15 / ATCC MYA-4574 / FGSC 10173) (Glume blotch fungus) (Phaeosphaeria nodorum): sthA, Highly reducing polyketide synthase sthA (Q0UK48; physiological direction left-to-right; experimental; PMID:31553484); sthE, Trans-enoyl reductase sthE (Q0UK50; physiological direction left-to-right; experimental; PMID:31553484)

Literature: PMID:31553484, PMID:25530455
